One subsystem of Koduru2022 - Leuconostoc mesenteroides subsp. mesenteroides ATCC 8293 (BioModels MODEL2311240001), a genome-scale metabolic model of Leuconostoc mesenteroides subsp. mesenteroides ATCC 8293: 10 reactions and 9 genes.

1. transketolase, EC 2.2.1.1
   D-Erythrose 4-phosphate + D-Xylulose 5-phosphate => D-Fructose 6-phosphate + D-glyceraldehyde 3-phosphate  (cytoplasm)
   Genes: LEUM_RS05705

2. gluconokinase, EC 2.7.1.12
   Adenosine triphosphate + D-Gluconate => 6-Phospho-D-gluconate + Adenosine diphosphate + Proton  (cytoplasm)
   Genes: gntK [LEUM_RS02700]

3. phosphogluconate dehydrogenase
   6-Phospho-D-gluconate + Nicotinamide adenine dinucleotide => Carbon dioxide + Nicotinamide adenine dinucleotide - reduced + D-Ribulose 5-phosphate  (cytoplasm)
   Genes: gndA [LEUM_RS04505]

4. ribose-5-phosphate isomerase, EC 5.3.1.6
   alpha-D-Ribose 5-phosphate <=> D-Ribulose 5-phosphate  (cytoplasm)
   Genes: rpiA [LEUM_RS00735] or rpiA [LEUM_RS03075] or rpiA [LEUM_RS03865]

5. ribokinase, EC 2.7.1.15
   Adenosine triphosphate + D-Ribose => Adenosine diphosphate + Proton + alpha-D-Ribose 5-phosphate  (cytoplasm)
   Genes: rbsK [LEUM_RS03370] or rbsK [LEUM_RS03870]

6. transketolase, EC 2.2.1.1
   alpha-D-Ribose 5-phosphate + D-Xylulose 5-phosphate => D-glyceraldehyde 3-phosphate + Sedoheptulose 7-phosphate  (cytoplasm)
   Genes: LEUM_RS05705

7. phosphoribosylpyrophosphate synthetase, EC 2.7.6.1
   Adenosine triphosphate + alpha-D-Ribose 5-phosphate <=> Adenosine monophosphate + Proton + 5-Phospho-alpha-D-ribose 1-diphosphate  (cytoplasm)
   Genes: LEUM_RS03400 or LEUM_RS09500

8. 2-dehydro-3-deoxygluconokinase, EC 2.7.1.45
   2-Dehydro-3-deoxy-D-gluconate + Adenosine triphosphate <=> 2-Dehydro-3-deoxy-D-gluconate 6-phosphate + Adenosine diphosphate + Proton  (cytoplasm)
   Genes: LEUM_RS02450

9. Deoxyribokinase, EC 2.7.1.15
   Adenosine triphosphate + Deoxyribose => 2 Deoxy D ribose 5 phosphate + Adenosine diphosphate + Proton  (cytoplasm)
   Genes: rbsK [LEUM_RS03870]

10. L-ribulokinase (ribitol), EC 2.7.1.16
   Adenosine triphosphate + Ribitol => Adenosine diphosphate + Proton + D-ribitol 5-phosphate  (cytoplasm)
   Genes: LEUM_RS04165

Subsystem: Pentose phosphate pathway